MNXR97054: Adenylate kinase

Reaction: CDP (MNXM1102191) + dCDP (MNXM411) = CTP (MNXM1103718) + dCMP (MNXM266)
Mass and charge balanced.

The same reaction in each source database:
- BiGG CYTK2_1 (Adenylate kinase): CDP C9H12N3O11P2 + DCDP C9H12N3O10P2 = CTP C9H12N3O14P3 + DCMP C9H12N3O7P
- BiGG CYTK3n (Cytidylate kinase (dCMP,CTP),nuclear): CDP C9H12N3O11P2 + DCDP C9H12N3O10P2 = CTP C9H12N3O14P3 + DCMP C9H12N3O7P
- VMH CYTK3n: CTP + dCMP => CDP + dCDP
- VMH CYTK5: CTP + dCMP => CDP + dCDP
